Immune system in Bombus terrestris
Polyphenism in social insects: insights from a transcriptome-wide analysis of gene expression in the life stages of the key pollinator, Bombus terrestris. Thomas J Colgan, et al. BMC Genomics. 2011;12:623-623. PMC3276680, F4

The immune system in Bombus terrestris. The B. terrestris transcriptome data were screened for the presence of components of the major immune signalling pathways using reciprocal tBLASTx searches between BT_transcriptome_v2 and A. mellifera sequences. Some components had stage limited expression, as indicated by the coloured circles. Pathway components also identified by Sadd et al. [] are indicated by star symbols.
